Thiamine metabolism; rn01100 Metabolic pathways in Acinetobacter baumannii ATCC 19606 = CIP 70.34 = JCM 6841
Subsystem of Curated model of A. baumannii ATCC 19606 (BioModels MODEL2406250008), a genome-scale metabolic model of Acinetobacter baumannii ATCC 19606 = CIP 70.34 = JCM 6841. It holds 10 reactions and 9 genes.

1. Thiamin hydrolase, EC 3.5.99.2
   Thiamine + H2O ⇌ 4-Amino-5-hydroxymethyl-2-methylpyrimidine + 5-(2-Hydroxyethyl)-4-methylthiazole + H+  (cytoplasm)
   Genes: PROKKA_01188

2. ATP:4-amino-5-hydroxymethyl-2-methylpyrimidine 5-phosphotransferase, EC 2.7.1.49
   4-Amino-5-hydroxymethyl-2-methylpyrimidine + ATP → 4-Amino-2-methyl-5-phosphomethylpyrimidine + ADP  (cytoplasm)
   Genes: PROKKA_00374

3. ATP:4-amino-2-methyl-5-phosphomethylpyrimidine phosphotransferase, EC 2.7.4.7
   4-Amino-2-methyl-5-phosphomethylpyrimidine + ATP → 2-Methyl-4-amino-5-hydroxymethylpyrimidine diphosphate + ADP  (cytoplasm)
   Genes: PROKKA_00374

4. 2-methyl-4-amino-5-hydroxymethylpyrimidine-diphosphate:4-methyl-5-(2-phosphoethyl)-thiazole 2-methyl-4-aminopyridine-5-methenyltransferase, EC 2.5.1.3
   4-Methyl-5-(2-phosphoethyl)thiazole + 2-Methyl-4-amino-5-hydroxymethylpyrimidine diphosphate → Thiamin monophosphate + Diphosphate  (cytoplasm)
   Genes: PROKKA_02105

5. ATP:thiamin-phosphate phosphotransferase, EC 2.7.4.16
   Thiamin monophosphate + ATP → Thiamin diphosphate + ADP  (cytoplasm)
   Genes: PROKKA_01290

6. Thiamin diphosphate phosphohydrolase, EC 3.6.1.15
   Thiamin diphosphate + H2O → Thiamin monophosphate + Orthophosphate  (cytoplasm)
   Genes: PROKKA_00648

7. ATP:4-methyl-5-(2-hydroxyethyl)-thiazole 2-phosphotransferase, EC 2.7.1.50
   ATP + 5-(2-Hydroxyethyl)-4-methylthiazole ⇌ ADP + 4-Methyl-5-(2-phosphoethyl)thiazole  (cytoplasm)
   Genes: PROKKA_02547

8. L-cysteine:[ThiI] sulfurtransferase, EC 2.8.1.7
   L-Cysteine + [Enzyme]-cysteine ⇌ L-Alanine + [Enzyme]-S-sulfanylcysteine  (cytoplasm)
   Genes: PROKKA_03046

9. glycine:oxygen oxidoreductase, EC 1.4.3.19
   Glycine + Oxygen → Iminoglycine + Hydrogen peroxide  (cytoplasm)
   Genes: PROKKA_00132

10. 1-deoxy-D-xylulose 5-phosphate:thiol sulfurtransferase, EC 2.8.1.10
   1-Deoxy-D-xylulose 5-phosphate + Iminoglycine + Thiocarboxy-[sulfur-carrier protein] ⇌ 2 H2O + Sulfur-carrier protein + 2-[(2R,5Z)-2-Carboxy-4-methylthiazol-5(2H)-ylidene]ethyl phosphate  (cytoplasm)
   Genes: PROKKA_02358

Genes: PROKKA_00648, PROKKA_01290, PROKKA_01188, PROKKA_02105, PROKKA_00374, PROKKA_02547, PROKKA_03046, PROKKA_00132, PROKKA_02358